Escherichia_coli_MG1655_HMOs (BioModels MODEL2405300001): Reactions with no subsystem (part 4 of 5)
Organism: Escherichia coli
668 reactions and 482 genes.

reaction | equation | compartment | EC | gene rule | PMID
Cardiolipin hydrolase (periplasm, n-C18:0) | Cardiolipin (tetraoctadecanoyl, n-C18:0) + H2O => H+ + 1,2-dioctadecanoyl-sn-glycerol 3-phosphate + Phosphatidylglycerol (dioctadecanoyl, n-C18:0) | periplasm | - | - | -
Phosphatidate phosphatase (periplasmic, n-C18:0) | H2O + 1,2-dioctadecanoyl-sn-glycerol 3-phosphate => 1,2-Diacyl-sn-glycerol (dioctadecanoyl, n-C18:0) + Phosphate | periplasm | - | NP_415794.1 | -
Phospholipase A1 (phosphatidylglycerol, n-C18:0) (periplasm) | H2O + Phosphatidylglycerol (dioctadecanoyl, n-C18:0) => 2-Acyl-sn-glycero-3-phosphoglycerol (n-C18:0) + H+ + Octadecanoate (n-C18:0) | periplasm | - | NP_418265.1 | -
Cardiolipin synthase (periplasmic, n-C18:1) | 2 Phosphatidylglycerol (dioctadec-11-enoyl, n-C18:1) <=> Cardiolipin (tetraoctadec-11-enoyl, n-C18:1) + Glycerol | periplasm | - | NP_415310.1 or NP_415564.2 or NP_415765.1 | -
Cardiolipin hydrolase (periplasm, n-C18:1) | Cardiolipin (tetraoctadec-11-enoyl, n-C18:1) + H2O => H+ + 1,2-dioctadec-11-enoyl-sn-glycerol 3-phosphate + Phosphatidylglycerol (dioctadec-11-enoyl, n-C18:1) | periplasm | - | - | -
Phosphatidate phosphatase (periplasmic, n-C18:1) | H2O + 1,2-dioctadec-11-enoyl-sn-glycerol 3-phosphate => 1,2-Diacyl-sn-glycerol (dioctadec-11-enoyl, n-C18:1) + Phosphate | periplasm | - | NP_415794.1 | -
Phospholipase A1 (phosphatidylglycerol, n-C18:1) (periplasm) | H2O + Phosphatidylglycerol (dioctadec-11-enoyl, n-C18:1) => 2-Acyl-sn-glycero-3-phosphoglycerol (n-C18:1) + H+ + Octadecenoate (n-C18:1) | periplasm | - | NP_418265.1 | -
L-galactonate oxidoreductase | L-Galactonate + Nicotinamide adenine dinucleotide => H+ + Nicotinamide adenine dinucleotide - reduced + D-Tagaturonate | cytosol | 1.1.1. | NP_418778.4 | -
Aldose 1-epimerase (galactose) | Beta D-Galactose => D-Galactose | cytosol | 5.1.3.3 | NP_418315.3 | -
Aldose-1-epimerase | Beta D-Galactose => D-Galactose | periplasm | 5.1.3.3 | NP_415277.1 | -
A-galactosidase (melibiose) | H2O + Melibiose => D-Galactose + D-Glucose | cytosol | 3.2.1.22 | NP_418543.1 | -
GCDH | Glutaryl-CoA mitochondria <=> Crotonoyl-CoA + CO2 + H+ | cytosol | - | - | -
Acyl-CoA dehydrogenase (butanoyl-CoA) | Crotonoyl-CoA + Flavin adenine dinucleotide reduced => Butanoyl-CoA + Flavin adenine dinucleotide oxidized | cytosol | - | NP_416210.4 or NP_416212.1 or NP_416213.1 | -
GDOCBIK | Adenosyl cobinamide + GTP <=> Adenosyl cobinamide phosphate + GDP + H+ | cytosol | - | - | -
GDP diphosphokinase | ATP + GDP => AMP + H+ + Guanosine 3',5'-bis(diphosphate) | cytosol | 2.7.6.5 | NP_417264.1 or NP_418107.1 | -
GDP-mannose mannosyl hydrolase | GDP-D-mannose + H2O => GDP + H+ + D-Mannose | cytosol | - | NP_416555.2 | -
Guanosine 3'-diphosphate 5'-triphosphate 3'-diphosphatase | Guanosine 3'-diphosphate 5'-triphosphate + H2O => GTP + Diphosphate | cytosol | 3.1.7.2 | NP_418107.1 | -
Glycolate oxidase | Glycolate + Ubiquinone-8 => Glyoxylate + Ubiquinol-8 | cytosol | - | NP_417453.1 and YP_026190.1 and YP_026191.1 | -
Phosphogluconate phosphatase | 6-Phospho-D-gluconate + H2O => D-Gluconate + Phosphate | cytosol | - | NP_417175.1 or NP_418171.1 | -
Glycerophosphodiester phosphodiesterase (Glycerophosphoserine) | Glycerophosphoserine + H2O => Glycerol 3-phosphate + H+ + L-Serine | cytosol | 3.1.4.46 | NP_417906.1 | -
Glycerol-3-phosphate dehydrogenase (ubiquinone-8) | Glycerol 3-phosphate + Ubiquinone-8 => Dihydroxyacetone phosphate + Ubiquinol-8 | cytosol | - | NP_417884.1 or (NP_416744.1 and NP_416746.1) or (NP_416744.1 and NP_416745.1 and NP_416746.1) | -
Phosphatidylglycerol synthase (n-C14:0) | CDP-1,2-ditetradecanoylglycerol + Glycerol 3-phosphate => CMP + H+ + Phosphatidylglycerophosphate (ditetradecanoyl, n-C14:0) | cytosol | - | NP_416422.1 | -
Phosphatidylglycerol phosphate phosphatase (n-C14:0) | H2O + Phosphatidylglycerophosphate (ditetradecanoyl, n-C14:0) => Phosphatidylglycerol (ditetradecanoyl, n-C14:0) + Phosphate | cytosol | - | NP_414952.1 or NP_415794.1 | -
Phosphatidylglycerol synthase (n-C16:0) | CDP-1,2-dihexadecanoylglycerol + Glycerol 3-phosphate => CMP + H+ + Phosphatidylglycerophosphate (dihexadecanoyl, n-C16:0) | cytosol | 2.7.8.5 | NP_416422.1 | -
Phosphatidylglycerol phosphate phosphatase (n-C16:0) | H2O + Phosphatidylglycerophosphate (dihexadecanoyl, n-C16:0) => Phosphatidylglycerol (dihexadecanoyl, n-C16:0) + Phosphate | cytosol | 3.1.3.27 | NP_414952.1 or NP_415794.1 | -
Phosphatidylglycerol synthase (n-C18:0) | CDP-1,2-dioctadecanoylglycerol + Glycerol 3-phosphate => CMP + H+ + Phosphatidylglycerophosphate (dioctadecanoyl, n-C18:0) | cytosol | 2.7.8.5 | NP_416422.1 | -
Phosphatidylglycerol phosphate phosphatase (n-C18:0) | H2O + Phosphatidylglycerophosphate (dioctadecanoyl, n-C18:0) => Phosphatidylglycerol (dioctadecanoyl, n-C18:0) + Phosphate | cytosol | 3.1.3.27 | NP_414952.1 or NP_415794.1 | -
Phosphatidylglycerol synthase (n-C18:1) | CDP-1,2-dioctadec-11-enoylglycerol + Glycerol 3-phosphate => CMP + H+ + Phosphatidylglycerophosphate (dioctadec-11-enoyl, n-C18:1) | cytosol | 2.7.8.5 | NP_416422.1 | -
Phosphatidylglycerol phosphate phosphatase (n-C18:1) | H2O + Phosphatidylglycerophosphate (dioctadec-11-enoyl, n-C18:1) => Phosphatidylglycerol (dioctadec-11-enoyl, n-C18:1) + Phosphate | cytosol | 3.1.3.27 | NP_414952.1 or NP_415794.1 | -
Glycerophosphodiester phosphodiesterase (Glycerophosphoserine) | Glycerophosphoserine + H2O => Glycerol 3-phosphate + H+ + L-Serine | periplasm | 3.1.4.46 | NP_416742.1 | -
Glycerophosphodiester phosphodiesterase (Glycerophosphoinositol) | Sn-Glycero-3-phospho-1-inositol + H2O => Glycerol 3-phosphate + H+ + Myo-Inositol | cytosol | 3.1.4.44 | NP_417906.1 | -
CDPPT160 | CDP-1,2-dihexadecanoylglycerol + Myo-Inositol => CMP + H+ + Phosphatidyl 1D myo inositol | cytosol | - | NP_415926.4 | -
PLCD | H2O + Phosphatidyl 1D myo inositol => 1,2-Diacyl-sn-glycerol (dihexadecanoyl, n-C16:0) + H+ + 1D-myo-Inositol 1-phosphate | cytosol | - | - | -
Diacylglycerol kinase (n-C16:0) | 1,2-Diacyl-sn-glycerol (dihexadecanoyl, n-C16:0) + ATP => ADP + H+ + 1,2-dihexadecanoyl-sn-glycerol 3-phosphate | cytosol | 2.7.1.107 | NP_416590.1 or NP_418466.1 | -
CDP-diacylglycerol synthetase (n-C16:0) | CTP + H+ + 1,2-dihexadecanoyl-sn-glycerol 3-phosphate => CDP-1,2-dihexadecanoylglycerol + Diphosphate | cytosol | 2.7.7.41 | NP_414717.2 or NP_415927.1 | -
CDP-Diacylglycerol pyrophostatase (n-C16:0) | CDP-1,2-dihexadecanoylglycerol + H2O => CMP + 2 H+ + 1,2-dihexadecanoyl-sn-glycerol 3-phosphate | cytosol | 3.6.1.26 | NP_418353.1 | -
Phosphatidate phosphatase (n-C16:0) | H2O + 1,2-dihexadecanoyl-sn-glycerol 3-phosphate => 1,2-Diacyl-sn-glycerol (dihexadecanoyl, n-C16:0) + Phosphate | cytosol | 3.1.3.4 | NP_415794.1 | -
Glycerophosphodiester phosphodiesterase (Glycerophosphoinositol) | Sn-Glycero-3-phospho-1-inositol + H2O => Glycerol 3-phosphate + H+ + Myo-Inositol | periplasm | 3.1.4.44 | NP_416742.1 | -
GTP cyclohydrolase I | GTP + H2O => 2-Amino-4-hydroxy-6-(erythro-1,2,3-trihydroxypropyl)dihydropteridine triphosphate + Formate + H+ | cytosol | 3.5.4.16 | NP_416658.1 | -
GTP amine hydrolysis (spontaneous) | GTP + H2O + H+ => Ammonium + XTP | cytosol | - | none (spontaneous) | -
Aldose 1-epimerase | Alpha D-glucose <=> D-Glucose | cytosol | 5.1.3.3 | NP_418315.3 | -
Homocysteine Methyltransferase | L-Homocysteine + S-Methyl-L-methionine => H+ + 2 L-Methionine | cytosol | 2.1.1.10 | NP_414795.1 | -
Histidinol dehydrogenase | H2O + L-Histidinol + 2 Nicotinamide adenine dinucleotide => 3 H+ + L-Histidine + 2 Nicotinamide adenine dinucleotide - reduced | cytosol | 1.1.1.23 | NP_416524.1 | -
2-hydroxy-6-ketonona-2,4-dienedioic acid hydrolase | H2O + 2-Hydroxy-6-oxonona-2,4-diene-1,9-dioate => H+ + 2-Oxopent-4-enoate + Succinate | cytosol | 3.7.1.14 | NP_414883.5 | -
2-oxopent-4-enoate hydratase | H2O + 2-Oxopent-4-enoate => 4-Hydroxy-2-oxopentanoate | cytosol | 4.2.1.80 | NP_414884.2 | -
2-hydroxy-6-ketononotrienedioate hydrolase | H2O + 2-hydroxy-6-ketononatrienedioate => Fumarate + H+ + 2-Oxopent-4-enoate | cytosol | 3.7.1.14 | NP_414883.5 | -
4 hydroxyphenylacetate 3 monooxygenase nadh | 4-Hydroxyphenylacetate + H+ + Nicotinamide adenine dinucleotide - reduced + O2 => 3-4-Dihydroxyphenylacetate + H2O + Nicotinamide adenine dinucleotide | cytosol | 1.14.14.9 | - | -
2--hydroxyphenylacetate hydroxylase | 2-Hydroxyphenylacetate + H+ + Nicotinamide adenine dinucleotide - reduced + O2 => H2O + Homogentisate + Nicotinamide adenine dinucleotide | cytosol | - | - | -
3-phosphohydroxypyruvate phosphatase | 3-Phosphohydroxypyruvate + H2O => Hydroxypyruvate + Phosphate | cytosol | - | NP_416327.1 | -
Ketoinositol reductase | 2-Inosose + H+ + Nicotinamide adenine dinucleotide phosphate - reduced => Myo-Inositol + Nicotinamide adenine dinucleotide phosphate | cytosol | - | NP_415586.1 or NP_417897.1 | -
Ketol-acid reductoisomerase (2,3-dihydroxy-3-methylbutanoate) | (R)-2,3-Dihydroxy-3-methylbutanoate + Nicotinamide adenine dinucleotide phosphate <=> (S)-2-Acetolactate + H+ + Nicotinamide adenine dinucleotide phosphate - reduced | cytosol | 1.1.1.383, 1.1.1.86 | NP_418222.1 | -
B-galactosidase | H2O + Lactose => D-Galactose + D-Glucose | cytosol | 3.2.1.108, 3.2.1.23 | NP_414878.1 or YP_026199.1 | -
B-galactosidase | H2O + Lactose => D-Galactose + D-Glucose | periplasm | 3.2.1.108, 3.2.1.23 | NP_416636.1 | -
Lacaldehyde reductase (S-propane-1,2-diol forming) | H+ + L-Lactaldehyde + Nicotinamide adenine dinucleotide - reduced <=> (S)-Propane-1,2-diol + Nicotinamide adenine dinucleotide | cytosol | 1.1.1.77 | NP_417279.2 | -
Lacaldehyde reductase (S-propane-1,2-diol forming) | H+ + L-Lactaldehyde + Nicotinamide adenine dinucleotide phosphate - reduced => (S)-Propane-1,2-diol + Nicotinamide adenine dinucleotide phosphate | cytosol | - | NP_414859.1 | -
D-lactate dehydrogenase | D-Lactate + Ubiquinone-8 => Pyruvate + Ubiquinol-8 | cytosol | - | NP_416637.1 | -
Lipoyl-adenylate protein ligase | Lipoyl-AMP => AMP + Lipoate (protein bound) | cytosol | - | NP_418803.1 | -
Lysophospholipase L2 (2-acylglycerophosphotidate, n-C12:0) | 2-dodecanoyl-sn-glycerol 3-phosphate + H2O => Dodecanoate (n-C12:0) + Glycerol 3-phosphate + 2 H+ | cytosol | 3.1.1.5 | YP_026266.1 | -
Lysophospholipase L2 (2-acylglycerophosphotidate, n-C14:1) | 2-tetradec-7-enoyl-sn-glycerol 3-phosphate + H2O => Glycerol 3-phosphate + 2 H+ + Tetradecenoate (n-C14:1) | cytosol | 3.1.1.5 | YP_026266.1 | -
Lysophospholipase L2 (2-acylglycerophosphotidate, n-C16:1) | 2-hexadec-9-enoyl-sn-glycerol 3-phosphate + H2O => Glycerol 3-phosphate + 2 H+ + Hexadecenoate (n-C16:1) | cytosol | - | YP_026266.1 | -
Lysophospholipase L2 (2-acylglycerophosphoethanolamine, n-C12:0) | 2-Acyl-sn-glycero-3-phosphoethanolamine (n-C12:0) + H2O => Dodecanoate (n-C12:0) + Sn-Glycero-3-phosphoethanolamine + H+ | cytosol | - | YP_026266.1 | -
Lysophospholipase L2 (2-acylglycerophosphoethanolamine, n-C14:1) | 2-Acyl-sn-glycero-3-phosphoethanolamine (n-C14:1) + H2O => Sn-Glycero-3-phosphoethanolamine + H+ + Tetradecenoate (n-C14:1) | cytosol | - | YP_026266.1 | -
Lysophospholipase L2 (2-acylglycerophosphoethanolamine, n-C16:1) | 2-Acyl-sn-glycero-3-phosphoethanolamine (n-C16:1) + H2O => Sn-Glycero-3-phosphoethanolamine + H+ + Hexadecenoate (n-C16:1) | cytosol | - | YP_026266.1 | -
Lysophospholipase L2 (2-acylglycerophosphoglycerol, n-C12:0) | 2-Acyl-sn-glycero-3-phosphoglycerol (n-C12:0) + H2O => Dodecanoate (n-C12:0) + Glycerophosphoglycerol + H+ | cytosol | - | YP_026266.1 | -
Glycerophosphodiester phosphodiesterase (Glycerophosphoglycerol) | Glycerophosphoglycerol + H2O => Glycerol 3-phosphate + Glycerol + H+ | cytosol | 3.1.4.46 | NP_417906.1 | -
Lysophospholipase L2 (2-acylglycerophosphoglycerol, n-C14:1) | 2-Acyl-sn-glycero-3-phosphoglycerol (n-C14:1) + H2O => Glycerophosphoglycerol + H+ + Tetradecenoate (n-C14:1) | cytosol | - | YP_026266.1 | -
Lysophospholipase L2 (2-acylglycerophosphoglycerol, n-C16:1) | 2-Acyl-sn-glycero-3-phosphoglycerol (n-C16:1) + H2O => Glycerophosphoglycerol + H+ + Hexadecenoate (n-C16:1) | cytosol | - | YP_026266.1 | -
L LACD | 2 Ferricytochrome c C42H52FeN8O6S2 + L-Lactate => 2 Ferrocytochrome c C42H53FeN8O6S2 + Pyruvate | cytosol | - | - | -
L-Lactate dehydrogenase (ubiquinone) | L-Lactate + Ubiquinone-8 => Pyruvate + Ubiquinol-8 | cytosol | 1.1.2.3 | NP_418062.1 or (NP_414840.1 and NP_414841.1 and NP_414842.4) | -
2-O-alpha-mannosyl-6-phosphate-D-glycerate hydrolase | H2O + 2(alpha-D-Mannosyl-6-phosphate)-D-glycerate => (R)-Glycerate + D-Mannose 6-phosphate | cytosol | 3.2.1.170 | NP_415260.1 | -
Mannose 6-phosphate phosphatase | H2O + D-Mannose 6-phosphate => D-Mannose + Phosphate | cytosol | - | NP_415343.1 or NP_416241.1 or NP_418152.1 or YP_026267.1 | -
3-mercaptopyruvate sulfurtransferase | Hydrogen cyanide + Mercaptopyruvate => H+ + Pyruvate + Thiocyanate | cytosol | 2.8.1.2 | NP_417016.4 | -
Murein crosslinking transpeptidase 1A:(A2pm->D-ala) (periplasm) | Two linked disacharide pentapeptide murein units (uncrosslinked, middle of chain) => D-Alanine + Two disacharide linked murein units, pentapeptide crosslinked tetrapeptide (A2pm->D-ala) (middle of chain) | periplasm | - | NP_414626.1 or NP_414691.1 or NP_415168.1 or NP_417855.4 or (NP_414626.1 and NP_414691.1 and NP_415168.1) or (NP_414626.1 and NP_415168.1 and NP_417855.4) | -
Murein D,D-carboxypeptidase (murein5px4p) (periplasm) | H2O + Two disacharide linked murein units, pentapeptide crosslinked tetrapeptide (A2pm->D-ala) (middle of chain) => D-Alanine + Two disacharide linked murein units, tetrapeptide corsslinked tetrapeptide (A2pm->D-ala) (middle of chain) | periplasm | 3.4.16.4 | NP_414910.1 or NP_415165.1 or NP_415360.1 or NP_416514.4 or NP_416925.2 or NP_417649.1 | -
Murein D,D-endopeptidase (murein4px4p) (periplasm) | H2O + Two disacharide linked murein units, tetrapeptide corsslinked tetrapeptide (A2pm->D-ala) (middle of chain) => Two linked disacharide tetrapeptide murein units (uncrosslinked, middle of chain) | periplasm | - | NP_414910.1 or NP_416172.1 or NP_416370.2 or NP_416638.4 or NP_416680.1 or NP_416831.1 or NP_417649.1 | -
Murein L,D-carboxypeptidase (murein4p4p) (periplasm) | H2O + Two linked disacharide tetrapeptide murein units (uncrosslinked, middle of chain) => D-Alanine + Two linked disacharide tetrapeptide and tripeptide murein units (uncrosslinked, middle of chain) | periplasm | 3.4.17.13 | NP_415340.1 or NP_415445.1 or NP_415631.1 or NP_416193.1 or NP_416494.1 | -
Murein L,D-carboxypeptidase (murein4p3p) (periplasm) | H2O + Two linked disacharide tetrapeptide and tripeptide murein units (uncrosslinked, middle of chain) => D-Alanine + Two linked disacharide tripeptide murein units (uncrosslinked, middle of chain) | periplasm | 3.4.17.13 | NP_415340.1 or NP_415445.1 or NP_415631.1 or NP_416193.1 or NP_416494.1 | -
Murein lytic transglycosylase (murein3p3p) (periplasm) | Two linked disacharide tripeptide murein units (uncrosslinked, middle of chain) => 2 N-Acetyl-D-glucosamine(anhydrous)N-Acetylmuramyl-tripeptide | periplasm | - | NP_414747.1 or NP_415615.1 or NP_415711.2 or NP_417053.2 or NP_417181.1 or NP_417293.1 or NP_417438.2 or NP_418809.4 | -
N-Acetyl-D-glucosamine(anhydrous)N-Acetylmuramyl-tripeptide amidase (periplasm) | N-Acetyl-D-glucosamine(anhydrous)N-Acetylmuramyl-tripeptide + H2O => L-alanine-D-glutamate-meso-2,6-diaminoheptanedioate + N-Acetyl-D-glucosamine(anhydrous)N-Acetylmuramic acid | periplasm | - | NP_415388.1 or NP_416930.1 or NP_417294.4 or NP_418590.1 | -
Murein lytic transglycosylase (murein4p3p) (periplasm) | Two linked disacharide tetrapeptide and tripeptide murein units (uncrosslinked, middle of chain) => N-Acetyl-D-glucosamine(anhydrous)N-Acetylmuramyl-tripeptide + N-Acetyl-D-glucosamine(anhydrous)N-Acetylmuramyl-tetrapeptide | periplasm | - | NP_414747.1 or NP_415615.1 or NP_415711.2 or NP_417053.2 or NP_417181.1 or NP_417293.1 or NP_417438.2 or NP_418809.4 | -
N-Acetyl-D-glucosamine(anhydrous)N-Acetylmuramyl-tetrapeptide amidase (periplasm) | N-Acetyl-D-glucosamine(anhydrous)N-Acetylmuramyl-tetrapeptide + H2O => L-alanine-D-glutamate-meso-2,6-diaminoheptanedioate-D-alanine + N-Acetyl-D-glucosamine(anhydrous)N-Acetylmuramic acid | periplasm | - | NP_415388.1 or NP_416930.1 or NP_417294.4 or NP_418590.1 | -
Tetrapeptide L,D-carboxypeptidase (periplasm) | L-alanine-D-glutamate-meso-2,6-diaminoheptanedioate-D-alanine + H2O => L-alanine-D-glutamate-meso-2,6-diaminoheptanedioate + D-Alanine | periplasm | - | NP_416680.1 | -
N-Acetyl-D-glucosamine(anhydrous)N-Acetylmuramyl-tetrapeptide L,D-carboxypeptidase (periplasmic) | N-Acetyl-D-glucosamine(anhydrous)N-Acetylmuramyl-tetrapeptide + H2O => D-Alanine + N-Acetyl-D-glucosamine(anhydrous)N-Acetylmuramyl-tripeptide | periplasm | - | NP_416680.1 | -
Murein lytic transglycosylase (murein4p4p) (periplasm) | Two linked disacharide tetrapeptide murein units (uncrosslinked, middle of chain) => 2 N-Acetyl-D-glucosamine(anhydrous)N-Acetylmuramyl-tetrapeptide | periplasm | - | NP_414747.1 or NP_415615.1 or NP_415711.2 or NP_417053.2 or NP_417181.1 or NP_417293.1 or NP_417438.2 or NP_418809.4 | -
Murein D,D-endopeptidase (murein5px4p) (periplasm) | H2O + Two disacharide linked murein units, pentapeptide crosslinked tetrapeptide (A2pm->D-ala) (middle of chain) => Two linked disacharide pentapeptide and tetrapeptide murein units (uncrosslinked, middle of chain) | periplasm | - | NP_414910.1 or NP_416172.1 or NP_416370.2 or NP_416638.4 or NP_416680.1 or NP_416831.1 or NP_417649.1 | -
Murein D,D-carboxypeptidase (murein5p4p) (periplasm) | H2O + Two linked disacharide pentapeptide and tetrapeptide murein units (uncrosslinked, middle of chain) => D-Alanine + Two linked disacharide tetrapeptide murein units (uncrosslinked, middle of chain) | periplasm | 3.4.16.4 | NP_414910.1 or NP_415165.1 or NP_415360.1 or NP_416514.4 or NP_416925.2 or NP_417649.1 | -
Murein L,D-carboxypeptidase (murein5px4p) (periplasm) | H2O + Two disacharide linked murein units, pentapeptide crosslinked tetrapeptide (A2pm->D-ala) (middle of chain) => D-Alanyl-D-alanine + Two disacharide linked murein units, tripeptide crosslinked tetrapeptide (A2pm->D-ala) (middle of chain) | periplasm | 3.4.17.13 | NP_415340.1 or NP_415445.1 or NP_415631.1 or NP_416193.1 or NP_416494.1 | -
Murein D,D-endopeptidase (murein3px4p) (periplasm) | H2O + Two disacharide linked murein units, tripeptide crosslinked tetrapeptide (A2pm->D-ala) (middle of chain) => Two linked disacharide tetrapeptide and tripeptide murein units (uncrosslinked, middle of chain) | periplasm | - | NP_414910.1 or NP_416172.1 or NP_416370.2 or NP_416638.4 or NP_416680.1 or NP_416831.1 or NP_417649.1 | -
Murein crosslinking transpeptidase 1B:(A2pm->A2pm) (periplasm) | Two linked disacharide pentapeptide murein units (uncrosslinked, middle of chain) => D-Alanyl-D-alanine + Two disacharide linked murein units, pentapeptide corsslinked tripeptide (A2pm->A2pm) (middle of chain) | periplasm | - | NP_414691.1 or NP_415445.1 or NP_416193.1 or NP_417855.4 | -
Murein L,D-carboxypeptidase (murein5px3p) (periplasm) | H2O + Two disacharide linked murein units, pentapeptide corsslinked tripeptide (A2pm->A2pm) (middle of chain) => D-Alanyl-D-alanine + Two disacharide linked murein units, tripeptide crosslinked tripeptide (A2pm->A2pm) (middle of chain) | periplasm | 3.4.17.13 | NP_415340.1 or NP_415445.1 or NP_415631.1 or NP_416193.1 or NP_416494.1 | -
Murein L,D-endopeptidase (murein3px3p) (periplasm) | H2O + Two disacharide linked murein units, tripeptide crosslinked tripeptide (A2pm->A2pm) (middle of chain) => Two linked disacharide tripeptide murein units (uncrosslinked, middle of chain) | periplasm | - | NP_416011.1 or NP_416280.1 or NP_416831.1 or NP_416989.1 or NP_417222.1 or NP_417341.4 or NP_418070.6 | -
Murein L,D-endopeptidase (murein5px3p) (periplasm) | H2O + Two disacharide linked murein units, pentapeptide corsslinked tripeptide (A2pm->A2pm) (middle of chain) => Two linked disacharide pentapeptide and tripeptide murein units (uncrosslinked, middle of chain) | periplasm | - | NP_416011.1 or NP_416280.1 or NP_416831.1 or NP_416989.1 or NP_417222.1 or NP_417341.4 or NP_418070.6 | -
Murein D,D-carboxypeptidase (murein5p3p) (periplasm) | H2O + Two linked disacharide pentapeptide and tripeptide murein units (uncrosslinked, middle of chain) => D-Alanine + Two linked disacharide tetrapeptide and tripeptide murein units (uncrosslinked, middle of chain) | periplasm | 3.4.16.4 | NP_414910.1 or NP_415165.1 or NP_415360.1 or NP_416514.4 or NP_416925.2 or NP_417649.1 | -
Murein crosslinking transpeptidase 1A:(A2pm->D-ala) (periplasm) | Three linked disacharide pentapeptide murein units (uncrosslinked, middle of chain) => 2 D-Alanine + Three disacharide linked murein units (pentapeptide crosslinked tetrapeptide (A2pm->D-ala) tetrapeptide corsslinked tetrapeptide (A2pm->D-ala)) (middle of chain) | periplasm | - | NP_414626.1 or NP_414691.1 or NP_415168.1 or NP_417855.4 or (NP_414626.1 and NP_414691.1 and NP_415168.1) or (NP_414626.1 and NP_415168.1 and NP_417855.4) | -
Murein D,D-carboxypeptidase (murein5px4px4p) (periplasm) | H2O + Three disacharide linked murein units (pentapeptide crosslinked tetrapeptide (A2pm->D-ala) tetrapeptide corsslinked tetrapeptide (A2pm->D-ala)) (middle of chain) => D-Alanine + Three disacharide linked murein units (tetrapeptide crosslinked tetrapeptide (A2pm->D-ala) & tetrapeptide corsslinked tetrapeptide (A2pm->D-ala)) (middle of chain) | periplasm | 3.4.16.4 | NP_414910.1 or NP_415165.1 or NP_415360.1 or NP_416514.4 or NP_416925.2 or NP_417649.1 | -
Murein D,D-endopeptidase (murein4px4px4p) (periplasm) | H2O + Three disacharide linked murein units (tetrapeptide crosslinked tetrapeptide (A2pm->D-ala) & tetrapeptide corsslinked tetrapeptide (A2pm->D-ala)) (middle of chain) => Three disacharide linked murein units (tetrapeptide crosslinked tetrapeptide (A2pm->D-ala), one uncrosslinked tetrapaptide) (middle of chain) | periplasm | - | NP_414910.1 or NP_416172.1 or NP_416370.2 or NP_416638.4 or NP_416680.1 or NP_416831.1 or NP_417649.1 | -
Murein lytic transglycosylase (murein4px4p4p) (periplasm) | Three disacharide linked murein units (tetrapeptide crosslinked tetrapeptide (A2pm->D-ala), one uncrosslinked tetrapaptide) (middle of chain) => N-Acetyl-D-glucosamine(anhydrous)N-Acetylmuramyl-tetrapeptide + Two disacharide linked murein units, tetrapeptide corsslinked tetrapeptide (A2pm->D-ala) (middle of chain) | periplasm | - | NP_414747.1 or NP_415615.1 or NP_415711.2 or NP_417053.2 or NP_417181.1 or NP_417293.1 or NP_417438.2 or NP_418809.4 | -
Murein D,D-carboxypeptidase (murein5p5p) (periplasm) | H2O + Two linked disacharide pentapeptide murein units (uncrosslinked, middle of chain) => D-Alanine + Two linked disacharide pentapeptide and tetrapeptide murein units (uncrosslinked, middle of chain) | periplasm | 3.4.16.4 | NP_414910.1 or NP_415165.1 or NP_415360.1 or NP_416514.4 or NP_416925.2 or NP_417649.1 | -
Malate dehydrogenase (ubiquinone 8 as acceptor) | L-Malate + Ubiquinone-8 => Oxaloacetate + Ubiquinol-8 | cytosol | - | NP_416714.1 | -
2C-methyl-D-erythritol 2,4 cyclodiphosphate dehydratase | 2-C-methyl-D-erythritol 2,4-cyclodiphosphate + Nicotinamide adenine dinucleotide - reduced => 1-hydroxy-2-methyl-2-(E)-butenyl 4-diphosphate + H2O + Nicotinamide adenine dinucleotide | cytosol | - | NP_417010.1 | -
1-hydroxy-2-methyl-2-(E)-butenyl 4-diphosphate reductase (dmpp) | 1-hydroxy-2-methyl-2-(E)-butenyl 4-diphosphate + H+ + Nicotinamide adenine dinucleotide - reduced => Dimethylallyl diphosphate + H2O + Nicotinamide adenine dinucleotide | cytosol | 1.17.1.2 | NP_414570.1 or NP_415431.1 | -
1-hydroxy-2-methyl-2-(E)-butenyl 4-diphosphate reductase (ipdp) | 1-hydroxy-2-methyl-2-(E)-butenyl 4-diphosphate + H+ + Nicotinamide adenine dinucleotide - reduced => H2O + Isopentenyl diphosphate + Nicotinamide adenine dinucleotide | cytosol | 1.17.1.2 | NP_414570.1 or NP_415431.1 | -
Undecaprenyl diphosphate synthase | Farnesyl diphosphate + 8 Isopentenyl diphosphate + H+ => 8 Diphosphate + Undecaprenyl diphosphate | cytosol | 2.5.1.31 | NP_414716.1 | -
Undecaprenyl-diphosphatase | H2O + Undecaprenyl diphosphate => H+ + Phosphate + Undecaprenyl phosphate | cytosol | - | NP_415362.1 or NP_415794.1 or NP_417529.1 | -
1-O-Methyl-Beta-D-glucuronidase | H2O + 1-O-methyl-Beta-D-glucuronate => D-Glucuronate + Methanol | cytosol | - | NP_416134.1 | -
L-methionine-R-sulfoxide reductase | L-methionine-R-sulfoxide + Reduced thioredoxin => H2O + L-Methionine + Oxidized thioredoxin | cytosol | 1.8.4.14 | NP_415025.4 or NP_417077.1 or NP_418228.2 or (NP_416292.1 and NP_417077.1) or (NP_416292.1 and NP_418228.2) or (NP_416346.4 and NP_417077.1) or (NP_416346.4 and NP_418228.2) | -
L methionine R oxide reductase  trdrd | L methionine R oxide + Reduced thioredoxin => H2O + L-Methionine + Oxidized thioredoxin | cytosol | - | - | -
Murein L,D-carboxypeptidase (murein5p5p) (periplasm) | H2O + Two linked disacharide pentapeptide murein units (uncrosslinked, middle of chain) => D-Alanyl-D-alanine + Two linked disacharide pentapeptide and tripeptide murein units (uncrosslinked, middle of chain) | periplasm | 3.4.17.13 | NP_415340.1 or NP_415445.1 or NP_415631.1 or NP_416193.1 or NP_416494.1 | -
Metanesulfonate reductase  NADPH2 | Methanethiol + 3 H2O + 3 Nicotinamide adenine dinucleotide phosphate <=> 4 H+ + Methanesulfonate + 3 Nicotinamide adenine dinucleotide phosphate - reduced | cytosol | 1.8.2.2 | - | -
Nicotinic acid 6 Hydroxylase | Nicotinate + 0.5 O2 => 6-Hydroxynicotinate | cytosol | - | NP_414820.1 | -
N-acetylornithine deacetylase | N-Acetyl-L-glutamate 5-semialdehyde + H2O => Acetate + L-Glutamate 5-semialdehyde | cytosol | - | NP_418392.1 | -
NAD diphosphatase, peroxisomal | H2O + Nicotinamide adenine dinucleotide <=> AMP + NMN + 2 H+ | cytosol | - | NP_418104.2 | -
NADH dehydrogenase (ubiquinone-8 ) | H+ + Nicotinamide adenine dinucleotide - reduced + Ubiquinone-8 => Nicotinamide adenine dinucleotide + Ubiquinol-8 | cytosol | - | NP_414588.1 or NP_415421.1 or NP_415524.1 or NP_415627.1 or NP_418169.1 | -
NADH hydratase | H2O + Nicotinamide adenine dinucleotide - reduced => (R)-NADHX | cytosol | - | NP_416293.1 (can also be spontaneous) | -
NADHX epimerase | Adenosine 5'-(3-{5-[(2S)-5-carbamoyl-2-hydroxy-3,4-dihydropyridin-1-yl]-5-deoxy-?-D-ribofuranosyl} dihydrogen diphosphate) <=> (R)-NADHX | cytosol | - | NP_418588.1 | -
NADH hydratase | H2O + Nicotinamide adenine dinucleotide - reduced => Adenosine 5'-(3-{5-[(2S)-5-carbamoyl-2-hydroxy-3,4-dihydropyridin-1-yl]-5-deoxy-?-D-ribofuranosyl} dihydrogen diphosphate) | cytosol | - | NP_416293.1 (can also be spontaneous) | -
NADHX dehydratase | ADP + Adenosine 5'-(3-{5-[(2S)-5-carbamoyl-2-hydroxy-3,4-dihydropyridin-1-yl]-5-deoxy-?-D-ribofuranosyl} dihydrogen diphosphate) => AMP + H+ + Nicotinamide adenine dinucleotide - reduced + Phosphate | cytosol | - | NP_418588.1 | -